MNXR172290: reaction in the MetaNetX namespace

Reaction: Complement component C1 Inhibitor + MASP-2 = Enzyme-inhibitor complex
Not balanced or not checked.
Compounds:
- Complement component C1 Inhibitor (MNXM1099740; sabiorkM:30232)
- MASP-2 (MNXM1099742; sabiorkM:30234)
- Enzyme-inhibitor complex (MNXM1099741; sabiorkM:30233)

The same reaction in each source database:
- SABIO-RK 14426: Complement component C1 Inhibitor + MASP-2 = Enzyme-inhibitor complex
